Curated chemical-gene interactions, Comparative Toxicogenomics Database
Organism: Mus musculus

Effects on cell and tissue processes:
- 7-fluoro-1,3-diphenylisoquinoline-1-amine inhibits the reaction [[Scopolamine results in decreased cell redox homeostasis] which results in decreased abundance of the compound], in Prefrontal Cortex (PMID 32001261)
- [dicholesteroyl diselenide affects cell redox homeostasis] which results in increased abundance of the compound, in Liver (PMID 20583318)
- [dicholesteroyl diselenide affects cell redox homeostasis] which results in increased abundance of the compound, in Kidney (PMID 20583318)
- [dicholesteroyl diselenide affects cell redox homeostasis] which results in increased abundance of the compound, in Heart (PMID 20583318)
- [diphenyldiselenide affects cell redox homeostasis] which results in increased abundance of the compound, in Liver (PMID 20583318)
- [diphenyldiselenide affects cell redox homeostasis] which results in increased abundance of the compound, in Kidney (PMID 20583318)
- [diphenyldiselenide affects cell redox homeostasis] which results in increased abundance of the compound, in Heart (PMID 20583318)
- lavender oil inhibits the reaction [[Malathion results in decreased cell redox homeostasis] which results in decreased abundance of the compound], in Epididymis (PMID 30409133)
- lavender oil inhibits the reaction [[Malathion results in decreased cell redox homeostasis] which results in decreased abundance of the compound], in Testis (PMID 30409133)
- [Malathion results in decreased cell redox homeostasis] which results in decreased abundance of the compound, in Epididymis (PMID 30409133)
- [Malathion results in decreased cell redox homeostasis] which results in decreased abundance of the compound, in Testis (PMID 30409133)
- [Scopolamine results in decreased cell redox homeostasis] which results in decreased abundance of the compound, in Prefrontal Cortex (PMID 32001261)
- 2,3,5,4'-tetrahydroxystilbene 2-O-glucopyranoside inhibits the reaction [[Doxorubicin results in increased positive regulation of oxidoreductase activity] which results in increased oxidation of the compound], in Mesangial Cells, Cell Line (PMID 29064158)
- [Doxorubicin results in increased positive regulation of oxidoreductase activity] which results in increased oxidation of the compound, in Mesangial Cells, Cell Line (PMID 29064158)
- [Aflatoxin B1 results in increased sulfur compound metabolic process] which results in decreased abundance of the compound, in Testis (PMID 30126036)
- [Irinotecan affects sulfur compound metabolic process] which results in decreased abundance of the compound, in Liver (PMID 28454924)
- Silymarin inhibits the reaction [[Irinotecan affects sulfur compound metabolic process] which results in decreased abundance of the compound], in Liver (PMID 28454924)

Compound: Sulfhydryl Compounds (MeSH D013438)
